Prf1: innate immunity interactions
Curated in InnateDB. Organism: Mus musculus.

Elf4 interacts with Prf1 (physical association; Prf1 dna). chromatin immunoprecipitation assays, T cell, PMID 12387738
Notch1 interacts with Prf1 (physical association; Prf1 dna). chromatin immunoprecipitation assays, macrophage, splenocyte, PMID 19265115
Prf1 interacts with Nfkb1 (physical association; Prf1 dna). chromatin immunoprecipitation assays, macrophage, splenocyte, PMID 19265115
Prf1 interacts with Rbpj (physical association; Prf1 dna). chromatin immunoprecipitation assays, macrophage, splenocyte, PMID 19265115